L-arginine degradation VI (arginase 2 pathway)

Source: MetaCyc pathway diagram

Processes:
1. H2O + arg <=> urea + L-ornithine
   catalysed by: arginase; arginase 1 (needs or is activated by L-ornithine, Mn2+) (inhibited by D-octopine, L-arginino-succinate, lys, L-canavanine, L-homoarginine); RocF (needs or is activated by Mn2+) (inhibited by L-ornithine); ArcA (needs or is activated by Mn2+, arg) (inhibited by L-ornithine, putrescine, agmatine); arginase 2 (needs or is activated by Mn2+ [mitochondrial matrix]) (inhibited by pro [mitochondrial matrix], L-norvaline [mitochondrial matrix], leu [mitochondrial matrix], borate [mitochondrial matrix], L-citrulline [mitochondrial matrix], val [mitochondrial matrix], ile [mitochondrial matrix]); ARG1
2. L-ornithine + 2-oxoglutarate <=> L-glutamate-5-semialdehyde + glu
   catalysed by: ornithine-δ-aminotransferase [mitochondrion]; ornithine δ-aminotransferase; RocD; ornithine aminotransferase; ornithine δ-aminotransferase (needs or is activated by PLP) (inhibited by val); AruC (inhibited by N-acetyl-L-ornithine, cadaverine, N2-acetyl-L-Lysine, putrescine, L-2,4-diaminobutanoate); ornithine δ-transaminase (inhibited by val)
3. L-glutamate-5-semialdehyde => (S)-1-pyrroline-5-carboxylate + H2O + H+
4. NAD(P)H + 2 H+ + (S)-1-pyrroline-5-carboxylate => pro + NAD(P)+
   catalysed by: pyrroline-5-carboxylate reductase

Identifier: ARG-PRO-PWY
